MetaCyc pathway class: C30 Carotenoid Biosynthesis

ModelSEED biochemistry holds 15 reactions in this class.

Broader classes: Triterpenoid Biosynthesis; Carotenoid Biosynthesis; Terpenoid Biosynthesis; Secondary Metabolite Biosynthesis

Pathways whose reactions all fall in this class (2):
- 4,4'-diapolycopenedioate biosynthesis (9 reactions)
- staphyloxanthin biosynthesis (11 reactions)